alpha-N-acetylneuraminyl-2,3-beta-D-galactosyl group (Homo sapiens): relations recorded in HumanCyc
The pairs below are inferred automatically from reactions and complexes. Any citations are for those, not for the pair itself.

alpha-N-acetylneuraminyl-2,3-beta-D-galactosyl group is used to produce N-acetyl-alpha-neuraminyl-(2->8)-N-acetyl-alpha-neuraminyl-(2->3)-beta-D-galactosyl group; cytidine 5'-monophosphate(2-).
alpha-N-acetylneuraminyl-2,3-beta-D-galactosyl group reacts with CMP-N-acetyl-beta-neuraminate(2-).